Complex: bZIP transcription factor complex, ATF4-BATF2
Organism: Homo sapiens
Complex Portal accession: CPX-6523
Also called: ATF4-BATF2 transcription factor complex
Assembly: Heterodimer

Transcription factor complex which binds to a specific DNA consensus sequence to regulate transcription. The DNA recognition sequence depends on the composition of the bZIP dimer with the complex either binding to the preferred region of one of the partners or to a novel bZIP cognate site. ATF4 acts both as a regulator of normal cellular processes and also coordinates the general retrograde response to stress, acting downstream of the integrated stress response signaling pathways to decrease global translation.

Properties: Dimerization is mediated by the basic leucine-zipper (bZIP) 60-80 amino acid domain, consisting of a highly conserved DNA binding basic region and a more diversified leucine zipper dimerization region. The latter domain adopts an alpha helical structure where leucine, or leucine-like, side chains line up on the same side of the helix and interact with the alpha helix of the leucine zipper of the other family member to enable dimer formation. DNA binding specificity appears to be linked to low-affinity binding sites which guide transcription factors to their cognate target sites.

Gene Ontology: nucleus (GO:0005634); regulation of transcription by RNA polymerase II (GO:0006357); RNA polymerase II transcription regulatory region sequence-specific DNA binding (GO:0000977); DNA-binding transcription factor activity, RNA polymerase II-specific (GO:0000981); RNA polymerase II transcription regulator complex (GO:0090575); integrated stress response signaling (GO:0140467)

Components:
ATF4 (Cyclic AMP-dependent transcription factor ATF-4, UniProt P18848), 1 copy
BATF2 (Basic leucine zipper transcriptional factor ATF-like 2, UniProt Q8N1L9), 1 copy

Evidence: physical interaction evidence used in manual assertion (ECO:0000353); intact:EBI-26588657
References: PMID 23661758, PMID 28186491, PMID 28566324